nitrite-dependent anaerobic methane oxidation

Source: MetaCyc pathway diagram

Identifier: PWY-6523

Processes:
1. methane + H+ + O2 + NAD(P)H => MeOH + H2O + NAD(P)+
   catalysed by: soluble methane monooxygenase (MmoB, MmoZ, OrfY, MmoC, MmoY, MmoX); sMMO (MmoZ, MmoY, MmoX, OrfY, MmoC, MMOB)
2. 2 nitric oxide => N2 + O2
3. nitrite + a reduced c-type cytochrome + 2 H+ => H2O + nitric oxide + an oxidized c-type cytochrome
   catalysed by: NirS; nitrite reductase (copper containing) (NirK, NirK) (needs or is activated by Cu2+) (inhibited by hydrogen cyanide, diethyldithiocarbamate); NirK (inhibited by diethyldithiocarbamate [outer membrane-bounded periplasmic space])
